NSDHL (Homo sapiens): relations recorded in HumanCyc
Pathway Commons derived these pairs by rule from the database's reactions. Any PMIDs belong to those reactions, and may not test the pair.

NSDHL controls consumption of 3beta-hydroxy-4beta-methyl-5alpha-cholest-7-ene-4alpha-carboxylate.
NSDHL controls production of 4alpha-methyllathosterone.